Organism: Neisseria meningitidis serogroup A / serotype 4A (strain DSM 15465 / Z2491)

Sub-pathway: UDP from UMP (UMPK route)
Step 1 of 1: Uridylate kinase, gene pyrH (NMA0326), UniProt P65931, EC 2.7.4.22
  UMP + ATP = UDP + ADP [RHEA:24400]
  Regulation: Inhibited by UTP.
  Location: Cytoplasm
  Function: Catalyzes the reversible phosphorylation of UMP to UDP.
  Evidence for the pathway: by sequence model

Sub-pathway: CTP from UDP
Step 2 of 2: CTP synthase, gene pyrG (NMA1742), UniProt Q9JTK1, EC 6.3.4.2
  UTP + L-glutamine + ATP + H2O = CTP + L-glutamate + ADP + phosphate + 2 H(+) [RHEA:26426]
  L-glutamine + H2O = L-glutamate + NH4(+) [RHEA:15889]
  UTP + NH4(+) + ATP = CTP + ADP + phosphate + 2 H(+) [RHEA:16597]
  Regulation: Allosterically activated by GTP, when glutamine is the substrate; GTP has no effect on the reaction when ammonia is the substrate. The allosteric effector GTP functions by stabilizing the protein conformation that binds the tetrahedral intermediate(s) formed during glutamine hydrolysis. Inhibited by the product CTP, via allosteric rather than competitive inhibition.
  Function: Catalyzes the ATP-dependent amination of UTP to CTP with either L-glutamine or ammonia as the source of nitrogen. Regulates intracellular CTP levels through interactions with the four ribonucleotide triphosphates.
  Evidence for the pathway: by sequence model

Pathway: CTP biosynthesis via de novo pathway (pyrimidine metabolism) in Neisseria meningitidis serogroup A / serotype 4A (strain DSM 15465 / Z2491).
